a HypA hydrogenase accessory protein (cpd48776) in ModelSEED biochemistry

MetaCyc HypA

Formed in:
- {[NiFe]-hydrogenase large subunit}-Fe(CO)(CN)2 + Ni-[HypA hydrogenase accessory protein] <=> [NiFe]-hydrogenase large subunit with unformed NiFe(CO)(CN)2 cofactor + a HypA hydrogenase accessory protein (rxn58213)
Consumed in:
- a HypA hydrogenase accessory protein + Ni-[HypB hydrogenase accessory protein] <=> a HypB hydrogenase accessory protein (rxn58358)